adenylate dimethylallyltransferase (ADP/ATP-dependent)
Rhea reaction RHEA:36331

Enzyme classification: EC 2.5.1.112, adenylate dimethylallyltransferase (ADP/ATP-dependent)
Equation: dimethylallyl diphosphate + ATP = N(6)-(dimethylallyl)adenosine 5'-triphosphate + diphosphate
Left side:
- dimethylallyl diphosphate [prenyl diphosphate(3−)]: CHEBI:57623; formula C5H9O7P2, charge -3; SMILES CC(C)=CCOP(=O)([O-])OP(=O)([O-])[O-]
- ATP [ATP(4−)]: CHEBI:30616; formula C10H12N5O13P3, charge -4; SMILES Nc1ncnc2c1ncn2[C@@H]1O[C@H](COP(=O)([O-])OP(=O)([O-])OP(=O)([O-])[O-])[C@@H](O)[C@H]1O
Right side:
- N(6)-(dimethylallyl)adenosine 5'-triphosphate [N6-(dimethylallyl)adenosine 5'-triphosphate(4−)]: CHEBI:73532; formula C15H20N5O13P3, charge -4; SMILES CC(C)=CCNc1ncnc2c1ncn2[C@@H]1O[C@H](COP(=O)([O-])OP(=O)([O-])OP(=O)([O-])[O-])[C@@H](O)[C@H]1O
- diphosphate [diphosphate(3−)]: CHEBI:33019; formula HO7P2, charge -3; SMILES O=P([O-])([O-])OP(=O)([O-])O
Reaction SMILES (left to right): CC(C)=CCOP(=O)([O-])OP(=O)([O-])[O-].NC1=NC=NC2=C1N=CN2[C@@H]1O[C@H](COP(=O)([O-])OP(=O)([O-])OP(=O)([O-])[O-])[C@@H](O)[C@H]1O>>CC(C)=CCNC1=NC=NC2=C1N=CN2[C@@H]1O[C@H](COP(=O)([O-])OP(=O)([O-])OP(=O)([O-])[O-])[C@@H](O)[C@H]1O.O=P([O-])([O-])OP(=O)([O-])O
Status: approved, chemically balanced.
Gene Ontology function: GO:0052622 ATP/ADP dimethylallyltransferase activity
Cross-references: MetaCyc RXN-4303; KEGG R08051

Enzymes curated in Swiss-Prot (8 proteins, 2 organisms):
- Arabidopsis thaliana (Mouse-ear cress): IPT3, Adenylate isopentenyltransferase 3, chloroplastic (Q93WC9); IPT7, Adenylate isopentenyltransferase 7, mitochondrial (Q94ID1); IPT5, Adenylate isopentenyltransferase 5, chloroplastic (Q94ID2; experimental; PMID:11479373); IPT1, Adenylate isopentenyltransferase 1, chloroplastic (Q94ID3; experimental; PMID:11313355, PMID:15998742); IPT6, Adenylate isopentenyltransferase 6, chloroplastic (Q9C6L1); IPT8, Adenylate isopentenyltransferase 8, chloroplastic (Q9LJL4); IPT4, Adenylate isopentenyltransferase 4 (Q9SB60; experimental; PMID:11479373)
- Humulus lupulus (European hop): AIPT, Adenylate isopentenyltransferase (Q5GHF7; experimental; PMID:15381407)

Literature: PMID:11479373, PMID:11313355, PMID:15381407
